Reaction: ATP + Arg-Pro-Arg-Gly-Gly-Ser-Phe <-> ADP + Arg-Pro-Arg-Gly-Gly-Ser-phosphate-Phe (SABIO-RK)

Homo sapiens: non-specific serine/threonine protein kinase (EC 2.7.11.1).
  ATP + Arg-Pro-Arg-Gly-Gly-Ser-Phe => ADP + Arg-Pro-Arg-Gly-Gly-Ser-phosphate-Phe; rate law Michaelis-Menten; recombinant; pH 7.5, 30 °C; Vmax 5.75e-06 mol s^-1 g^-1, concentration(unknown compound) 3.333e-09 M s^-1, Km(Arg-Pro-Arg-Gly-Gly-Ser-Phe) 0.000105 M, concentration(ATP) 0.0001 M